Organisms with evidence: Homo sapiens, Ureibacillus massiliensis, Escherichia coli str. K-12 substr. MG1655, Metallosphaera sedula, Chloroflexus aurantiacus
Source: MetaCyc
The source copy stores no step order; order and directions below are inferred from shared metabolites.

Steps:
1. β-alanine + 2-oxoglutarate <=> 3-oxopropanoate + L-glutamate (EC 2.6.1.120)
   enzyme: β-alanine aminotransferase, gene not recorded (protein β-alanine aminotransferase subunit); cofactors: pyridoxal 5'-phosphate; inhibited by 4-aminobutanoate (competitive)
   enzyme: 4-aminobutyrate aminotransferase, mitochondrial [Homo sapiens], encoded by ABAT (P80404); located in mitochondrial lumen
   enzyme: beta-alanine aminotransferase [Ureibacillus massiliensis], encoded by pydD (A0A0A3JZ59)
2. 3-oxopropanoate + NADPH + H+ => 3-hydroxypropanoate + NADP+ (EC 1.1.1.298)
   enzyme: malonic semialdehyde reductase [Escherichia coli], encoded by rutE (b1008)
   enzyme: malonic semialdehyde reductase [Escherichia coli], encoded by ydfG (b1539); located in cytosol
   enzyme: malonate semialdehyde reductase [Metallosphaera sedula], encoded by Msed_1993 (A4YI81)
   enzyme: 3-hydroxypropionate:NADP+ oxidoreductase [Chloroflexus aurantiacus], encoded by mcr (A9WIU3)
   enzyme: malonic semialdehyde reductase [Ureibacillus massiliensis], encoded by pydE (A0A0A3J5T1)

Genes (7): ABAT, pydD, rutE, ydfG, Msed_1993, mcr, pydE

The pathway described above is: β-alanine degradation III

Identifier: PWY-8120
Synonyms: β-alanine degradation III
Pathway class: β-Alanine Degradation
Expected taxonomic range: Bacteria
